Data on one enzyme class from the literature (BRENDA)
Reaction: UDP-alpha-D-galactose + 4-beta-D-galactosyl-O-beta-D-xylosyl-[protein] = UDP + 3-beta-D-galactosyl-4-beta-D-galactosyl-O-beta-D-xylosyl-[protein]

Schwartz, N.B.; Rodén, L. Biosynthesis of chondroitin sulfate. Solubilization of chondroitin sulfate glycosyltransferases and partial purification of uridine diphosphate-D-galactose:D-xylose galactosyltrans (1975), J. Biol. Chem., 250, 5200-5207.
Organisms: Gallus gallus
Natural substrates and products: UDP-galactose + 4-beta-D-galactosyl-O-beta-D-xylosylprotein -> UDP + beta-D-galactosyl-1,3-beta-D-galactosyl-1,4-beta-D-xylosylprotein (involved in biosynthesis of chondroitin sulfate)
Substrates and products: UDP-galactose + 4-beta-D-galactosyl-O-beta-D-xylose -> UDP + 3-beta-D-galactosyl-4-beta-D-galactosyl-O-beta-D-xylose
Metals and ions: Mn2+ (requirement)
Localisation: membrane
Source tissue: cartilage (epiphyses from embryonic femurs and tibiae)
Temperature optimum: 37 °C (assay at)
Purification: partial

Robinson, J.A.; Robinson, H.C. Initiation of chondroitin sulphate synthesis by beta-D-galactosides. Substrates for galactosyltransferase II (1985), Biochem. J., 227, 805-814.
Organisms: Gallus gallus
Substrates and products: UDP-galactose + 4-beta-D-galactosyl-O-beta-D-xylose -> UDP + 3-beta-D-galactosyl-4-beta-D-galactosyl-O-beta-D-xylose; UDP-galactose + beta-galactosides -> ? (e.g. phenyl or pyridine 3-O-beta-galactosides, poor substrate: pyridine 2-S-beta-thiogalactoside, no substrate: D-galactose); UDP-galactose + galactosyl-xylosylserine -> UDP + 3-beta-D-galactosyl-4-beta-D-galactosyl-O-beta-D-xylosylserine; UDP-galactose + pyridine 3-O-beta-D-galactoside -> UDP + ?
KM: 1.05 mM for UDPgalactose (pH 6, 37°C, + pyridine 3-O-beta-galactoside); 100 mM for pyridine 3-O-beta-galactoside (pH 6, 37°C, value above)
Source tissue: cartilage (epiphyses from embryonic femurs and tibiae)
pH optimum: 6 (broad, beta-galactosides)
Temperature optimum: 37 °C (assay at)
Thermal stability: 50 °C (60 min, about 40% loss of activity, beta-galactosides); 60 °C (t1/2: 7 min, beta-galactosides)
Storage: -20°C, microsomal enzyme preparation, at least 12 months

Hwang, H.Y.; Olson, S.K.; Brown, J.R.; Esko, J.D.; Horvitz, H.R. The Caenorhabditis elegans genes sqv-2 and sqv-6, which are required for vulval morphogenesis, encode glycosaminoglycan galactosyltransferase II and xylosyltransferase (2003), J. Biol. Chem., 278, 11735-11738.
Organisms: Caenorhabditis elegans
Substrates and products: UDP-galactose + beta-D-galactosyl-1,3-beta-galactosyl-O-naphthalenemethanol -> UDP + beta-D-galactosyl-1,3-beta-D-galactosyl-1,3-beta-galactosyl-O-naphthalenemethanol; UDP-galactose + beta-D-galactosyl-1,3-N-acetyl-beta-D-glucosaminyl-O-naphthalenemethanol -> UDP + beta-D-galactosyl-1,3-beta-D-galactosyl-1,3-N-acetyl-beta-D-glucosaminyl-O-naphthalenemethanol; UDP-galactose + beta-D-galactosyl-1,4-beta-D-xylosyl-O-benzyl -> UDP + beta-D-galactosyl-1,3-beta-D-galactosyl-1,4-beta-D-xylosyl-O-benzyl; UDP-galactose + beta-D-galactosyl-1,4-N-acetyl-beta-D-glucosaminyl-O-naphthalenemethanol -> UDP + beta-D-galactosyl-1,3-beta-D-galactosyl-1,4-N-acetyl-beta-D-glucosaminyl-O-naphthalenemethanol; UDP-galactose + N-acetyl-beta-D-glucosaminyl-1,3-beta-D-galactosyl-O-naphthalenemethanol -> UDP + beta-D-galactosyl-1,3-N-acetyl-beta-D-glucosaminyl-1,3-beta-D-galactosyl-O-naphthalenemethanol
Specific activity: 1 µmol/min/mg (pmol/h/ml medium, beta-D-galactosyl-1,3-N-acetyl-beta-D-glucosaminyl-O-naphthalenemethanol as substrate); 3 µmol/min/mg (pmol/h/ml medium, beta-D-galactosyl-1,3-beta-D-galactosyl-O-naphthalenemethanol as substrate); 6 µmol/min/mg (pmol/h/ml medium, N-acetyl-beta-D-glucosaminyl-1,3-beta-D-galactosyl-O-naphthalenemethanol as substrate); 2660 µmol/min/mg (pmol/h/ml medium, beta-D-galactosyl-1,4-beta-xylosyl-O-benzyl as substrate)
Cloning: expression in Caenorhabditis elegans; transient expression as a fusion protein with protein A in chinese hamster ovary cells COS-1

Sun, S.; Schilling, B.; Tarantino, L.; Tullius, M.V.; Gibson, B.W.; Munson, R.S., Jr. Cloning and characterization of the lipooligosaccharide galactosyltransferase II gene of Haemophilus ducreyi (2000), J. Bacteriol., 182, 2292-2298.
Organisms: [Haemophilus] ducreyi
Molecular weight: 33400 Da (calculated from nucleotide sequence)
Cloning: expression in Haemophilus ducreyi strain A77

Nakamura, N.; Yamakawa, N.; Sato, T.; Tojo, H.; Tachi, C.; Furukawa, K. Differential gene expression of beta-1,4-galactosyltransferases I, II and V during mouse brain development (2001), J. Neurochem., 76, 29-38.
Organisms: Mus musculus
Source tissue: brain (m-RNA expression); testis (m-RNA expression)
Cloning: expression in Spodoptera frugiperda Sf9 cells

Bai, X.; Zhou, D.; Brown, J.R.; Crawford, B.E.; Hennet, T.; Esko, J.D. Biosynthesis of the linkage region of glycosaminoglycans. Cloning and activity of galactosyltransferase II, the sixth member of the beta1,3-galactosyltransferase family (beta3GalT6) (2001), J. Biol. Chem., 276, 48189-48195.
Organisms: Homo sapiens, Mus musculus
Substrates and products: UDP-galactose + beta-D-galactosyl-1,3-beta-galactosyl-O-naphthalenemethanol -> UDP + beta-D-galactosyl-1,3-beta-D-galactosyl-1,3-beta-galactosyl-O-naphthalenemethanol [Mus musculus, Homo sapiens]; UDP-galactose + beta-D-galactosyl-1,3-N-acetyl-alpha-D-glucosaminyl-O-naphthalenemethanol -> UDP + beta-D-galactosyl-1,3-beta-D-galactosyl-1,3-N-acetyl-alpha-D-glucosaminyl-O-naphthalenemethanol [Mus musculus, Homo sapiens]; UDP-galactose + beta-D-galactosyl-1,4-beta-D-xylosyl-O-benzyl -> UDP + beta-D-galactosyl-1,3-beta-D-galactosyl-1,4-beta-D-xylosyl-O-benzyl [Mus musculus, Homo sapiens]; UDP-galactose + beta-D-galactosyl-1,4-N-acetyl-beta-D-glucosaminyl-O-naphthalenemethanol -> UDP + beta-D-galactosyl-1,3-beta-D-galactosyl-1,4-N-acetyl-beta-D-glucosaminyl-O-naphthalenemethanol [Mus musculus, Homo sapiens]; UDP-galactose + beta-D-galactosyl-O-naphthalenemethanol -> UDP + beta-D-galactosyl-1,3-beta-D-galactosyl-O-naphthalenemethanol [Mus musculus, Homo sapiens]
Specific activity: 1 µmol/min/mg (pmol/h/ml medium, beta-D-galactosyl-1,3-beta-D-galactosyl-O-naphthalenemethanol as substrate) [Mus musculus, Homo sapiens]; 4 µmol/min/mg (pmol/h/ml medium, beta-D-galactosyl-1,4-N-acetyl-beta-D-glucosaminyl-O-naphthalenemethanol as substrate) [Mus musculus, Homo sapiens]; 6 µmol/min/mg (pmol/h/ml medium, beta-D-galactosyl-1,3-N-acetyl-alpha-D-glucosaminyl-O-naphthalenemethanol as substrate) [Mus musculus, Homo sapiens]; 18 µmol/min/mg (pmol/h/ml medium, beta-D-galactosyl-O-naphthalenemethanol as substrate) [Mus musculus, Homo sapiens]; 84 µmol/min/mg (pmol/h/ml medium, beta-D-galactosyl-1,4-beta-xylosyl-O-benzyl as substrate) [Mus musculus, Homo sapiens]
Localisation: Golgi apparatus (medial) [Mus musculus, Homo sapiens]
Cloning: transient expression as a fusion protein with protein A in chinese hamster ovary cells COS-1 [Mus musculus, Homo sapiens]

Ueyama, M.; Takemae, H.; Ohmae, Y.; Yoshida, H.; Toyoda, H.; Ueda, R.; Nishihara, S. Functional analysis of proteoglycan galactosyltransferase II RNA interference mutant flies (2008), J. Biol. Chem., 283, 6076-6084.
Organisms: Drosophila sp. (in: flies)
Natural substrates and products: dbeta3GalTII is involved in heparan sulfate synthesis for wing and eye development. dbeta3GalTII contributes to heparan sulfate proteoglycan synthesis in vitro and in vivo and also modulates Wingless distribution
Substrates and products: UDP-galactose + Galalpha-p-nitrophenol -> ?; UDP-galactose + Galbeta-p-nitrophenol -> ?; UDP-galactose + Galbeta1,4Xyl-p-methoxyphenol -> ?
Source tissue: head; larva (central nervous system, eye disc, leg disc, wing disc. Low activity in salivary gland); ovary; testis; whole body

Patel, R.Y.; Balaji, P.V. Fold-recognition and comparative modeling of human beta3GalTI, II, IV, V and VI and beta 3GalNAcT I: Prediction of residues conferring acceptor substrate specificity (2007), J. Mol. Graph. Model., 26, 255-268.
Organisms: Homo sapiens
Substrates and products: modeling of 3-D structures of human b3GalT I, II, IV, V, and VI using fold-recognition and comparative modeling methods. Prediction of residues that constitute the UDP-Gal binding site. The models are able to qualitatively rationalize data from the site-directed mutagenesis experiments reported in the literature

Tew, S.R.; Pothacharoen, P.; Katopodi, T.; Hardingham, T.E. SOX9 transduction increases chondroitin sulfate synthesis in cultured human articular chondrocytes without altering glycosyltransferase and sulfotransferase transcription (2008), Biochem. J., 414, 231-236.
Organisms: Homo sapiens
Expression: there is no significant effect of Sry-type high-mobility-group box 9 transduction on the gene expression of galactosyltransferase-2
Source tissue: articular cartilage; chondrocyte

Malfait,F.; Kariminejad, A.; Van Damme,T.; Gauche, C.; Syx, D.; Merhi-Soussi, F.; Gulberti, S.; Symoens, S.; Vanhauwaert, S.; Willaert, A.; Bozorgmehr, B.; Kariminejad, M.H.; Ebrahimiadib, N.; Hausser, I.; Huysseune, A.; Fournel-Gigleux, S.; De Paepe, A. Defective initiation of glycosaminoglycan synthesis due to B3GALT6 mutations causes a pleiotropic Ehlers-Danlos-Syndrome-like connective tissue disorder (2013), Am. J. Hum. Genet., 92, 935-945.
Organisms: Homo sapiens
Natural substrates and products: UDP-alpha-D-galactose + 4-beta-D-galactosyl-O-beta-D-xylosyl-[protein] -> UDP + 3-beta-D-galactosyl-4-beta-D-galactosyl-O-beta-D-xylosyl-[protein]
Substrates and products: UDP-alpha-D-galactose + 4-methylumbelliferyl-beta-D-xylopyranoside -> UDP + ?
Function: malfunction (enzyme deficiency alters synthesis of both main types of glycosaminoglycans and results in impaired wound repair in vivo with abnormal dermal collagen fibril architecture characterized by loosely packed collagen fibrils of variable size and shape); malfunction (loss of function of gene b3GalT6 causes a severe deficiency in glycosaminoglycan synthesis and results in the production of immature decorin, lacking its chondroitin sulfate/dermatan sulfate side chain, as well as reduced-to-absent heparan sulfate chains in dermal fibroblasts of affected individuals. Homozygosity mapping and candidate gene sequence analysis in three independent families identified biallelic gene B3GALT6 mutations, including homozygous missense, the families present a severe autosomal-recessive connective tissue disorder characterized by skin fragility, delayed wound healing, joint hyperlaxity and contractures, muscle hypotonia, intellectual disability, and a spondyloepimetaphyseal dysplasia with bone fragility and severe kyphoscoliosis. The phenotype overlaps with several recessive Ehlers-Danlos variants and spondyloepimetaphyseal dysplasia with joint hyperlaxity. Affected individuals' fibroblasts exhibit a large decrease in ability to prime glycosaminoglycan synthesis together with impaired glycanation of the small chondroitin/dermatan sulfate proteoglycan decorin, confirming b3GalT6 loss of function. Dermal electron microcopy discloses abnormalities in collagen fibril organization, in line with the important regulatory role of decorin in this process. A strong reduction in heparan sulfate level is also observed, indicating that enzyme b3GalT6 deficiency alters synthesis of both main types of glycosaminoglycans. In vitro wound healing assay reveals a significant delay in fibroblasts from two index individuals, pointing to a role for glycosaminoglycan defect in impaired wound repair in vivo. Genotype-Phenotype-analysis, overview); metabolism (the enzyme catalyzes a step in glycosaminoglycan synthesis, pathway overview); physiological function (proteoglycans are important components of cell plasma membranes and extracellular matrices of connective tissues. They consist of glycosaminoglycan chains attached to a core protein via a tetrasaccharide linkage, whereby addition of the third residue is catalyzed by galactosyltransferase II, encoded by gene B3GALT6. A crucial role for b3GalT6 in multiple major developmental and pathophysiological processes)
Localisation: Golgi apparatus
Source tissue: fibroblast; skin
Variants: A108G (naturally occuring enzyme mutation); D207H (naturally occuring enzyme mutation); G217S (naturally occuring enzyme mutation); homozygosity mapping and candidate gene sequence analysis in three independent families identified biallelic gene B3GALT6 mutations, including homozygous missense mutations in family 1 (c.619G>C [p.Asp207His]) and family 3 (c.649G>A [p.Gly217Ser]) and compound heterozygous mutations in family 2 (c.323_344del [p.Ala108Glyfs*163], c.619G>C [p.Asp207His]), phenotypes overview
Cloning: gene B3GALT6, homozygosity mapping and candidate gene sequence analysis in three independent families, genotyping

Enzyme: EC 2.4.1.134: galactosylxylosylprotein 3-beta-galactosyltransferase.
Class: Transferases > Glycosyltransferases > Hexosyltransferases
Synonyms: B3GALT6, beta3GalT I, beta3GalT II, beta3GalT IV, beta3GalT V, beta3GalT VI, beta3GalT6, dbeta3GalTII, galactosyltransferase II, galactosyltransferase, uridine diphosphogalactose-galactosylxylose, galactosyltransferase-2, GalT2, UDPgalactose:4-beta-D-galactosyl-O-beta-D-xylosylprotein 3-beta-D-galactosyltransferase
BRENDA pathways: sulfated glycosaminoglycan metabolism
MetaCyc pathways: glycosaminoglycan-protein linkage region biosynthesis
KEGG pathways: Glycosaminoglycan biosynthesis - chondroitin sulfate / dermatan sulfate; Glycosaminoglycan biosynthesis - heparan sulfate / heparin
Hwang 2003, Protein: sqv-2 (Q9N491)
Ueyama 2008, Names used: dbeta3GalTII; galactosyltransferase II
Patel 2007, Protein: B3GALT6 (Q96L58), B3GALT1 (Q9Y5Z6)
Patel 2007, Names used: beta3GalT I; beta3GalT II; beta3GalT IV; beta3GalT V; beta3GalT VI
Tew 2008, Names used: galactosyltransferase-2; GalT2
Malfait 2013, Protein: B3GALT6 (Q96L58) (B3GALT6 (Q96L58): gene B3GALT6)
Malfait 2013, Names used: B3GALT6; beta3GalT6; galactosyltransferase II